Relations of Homo sapiens TIGD6 in Comparative Toxicogenomics Database, through Pathway Commons
Gene-to-gene relations here were derived automatically, often by joining two papers through a shared chemical. They need not mean that one gene acts on the other.

TIGD6 has its expression controlled by INS [PMID 28628672].
TIGD6 is affected by 3,3',5-triiodo-L-thyronine [PMID 23397585]; 3-isobutyl-1-methyl-7H-xanthine [PMID 28628672]; Delta(9)-tetrahydrocannabinol [PMID 29691375]; N(alpha)-methyl-L-tryptophan [PMID 31054353]; amiodarone [PMID 19774075]; bisphenol A [PMID 28628672]; bisphenol F [PMID 28628672]; butanal [PMID 26079696]; dexamethasone [PMID 28628672]; indometacin [PMID 28628672]; iron dichloride [PMID 35984750]; pentanal [PMID 26079696]; sunitinib [PMID 31533062]; urethane [PMID 28818685].